Pathway: L-lysine biosynthesis via AAA pathway
Organism: Penicillium chrysogenum (Penicillium notatum)

Class: Amino-acid biosynthesis

Sub-pathway: L-lysine from L-alpha-aminoadipate (fungal route)
Step 1 of 3: L-2-aminoadipate reductase large subunit, gene lys2, UniProt O74298, EC 1.2.1.31, 1.2.1.95
  (S)-2-amino-6-oxohexanoate + NADP(+) + H2O = L-2-aminoadipate + NADPH + 2 H(+) [RHEA:12304]
  (S)-2-amino-6-oxohexanoate + NAD(+) + H2O = L-2-aminoadipate + NADH + 2 H(+) [RHEA:12308]
  (S)-2-amino-6-oxohexanoate + AMP + diphosphate + NADP(+) = L-2-aminoadipate + NADPH + ATP + H(+) [RHEA:46936]
  Cofactors: pantetheine 4'-phosphate
  Function: Catalyzes the activation of alpha-aminoadipate by ATP-dependent adenylation and the reduction of activated alpha-aminoadipate by NADPH. The activated alpha-aminoadipate is bound to the phosphopantheinyl group of the enzyme itself before it is reduced to (S)-2-amino-6-oxohexanoate.
